EC 1.14.14.112: ent-cassa-12,15-diene 11-hydroxylase

Other names: CYP76M7; ent-cassadiene C11alpha-hydroxylase
Class: Oxidoreductases (EC 1.-.-.-) > Acting on paired donors, with incorporation or reduction of molecular oxygen. The oxygen incorporated need not be derived from O2 (EC 1.14.-.-) > With reduced flavin or flavoprotein as one donor, and incorporation of one atom of oxygen (EC 1.14.14.-)
Reaction catalysed:
- ent-cassa-12,15-diene + reduced [NADPH--hemoprotein reductase] + O2 = ent-11beta-hydroxycassa-12,15-diene + oxidized [NADPH--hemoprotein reductase] + H2O + H(+)
Rhea reactions: ent-cassa-12,15-diene + reduced [NADPH--hemoprotein reductase] + O2 = ent-11beta-hydroxycassa-12,15-diene + oxidized [NADPH--hemoprotein reductase] + H2O + H(+) (RHEA:31967)
Comments:
- A cytochrome P450 (heme-thiolate) protein.
- The enzyme from rice (Oryza sativa) is involved in the biosynthesis of the antifungal phytocassanes.
- Formerly EC 1.14.13.145.
Cofactors recorded on its proteins: heme (2)

Swiss-Prot proteins (2 in 1 organisms):
- Oryza sativa subsp. japonica (Rice): CYP76M7 (Q69X58), CYP76M8 (Q6YTF1)
